quercetin 3'-O-glucoside
Rattus norvegicus, Comparative Toxicogenomics Database, MeSH C532085

Interactions in context:
- quercetin 3'-O-glucoside inhibits the reaction [APP protein binds to APP protein] (PMID 17323972)
